MNXR114575: nebramine:NADP+ 4'-oxidoreductase

Reaction: Nebramine (MNXM163866) + NADP(+) (MNXM5) = 4'-Oxonebramine (MNXM164278) + H(+) (MNXM1) + NADPH (MNXM738702)
Mass and charge balanced.
Compounds:
- Nebramine (MNXM163866; chebi:190395), C12H26N4O5, charge 0, SMILES NC[C@H]1O[C@H](O[C@H]2[C@H](O)[C@@H](O)[C@H](N)C[C@@H]2N)[C@H](N)C[C@@H]1O
- NADP(+) (MNXM5; chebi:58349), C21H25N7O17P3, charge -3, SMILES NC(=O)C1=CC=C[N+]([C@@H]2O[C@H](COP(=O)([O-])OP(=O)([O-])OC[C@H]3O[C@@H](N4C=NC5=C4N=CN=C5N)[C@H](OP(=O)([O-])[O-])[C@@H]3O)[C@@H](O)[C@H]2O)=C1
- 4'-Oxonebramine (MNXM164278; chebi:176944), C12H24N4O5, charge 0, SMILES NC[C@H]1O[C@H](O[C@H]2[C@H](O)[C@@H](O)[C@H](N)C[C@@H]2N)[C@H](N)CC1=O
- H(+) (MNXM1; mnx:PROTON), H, charge 1, SMILES [H+]
- NADPH (MNXM738702; chebi:57783), C21H26N7O17P3, charge -4, SMILES NC(=O)C1=CN([C@@H]2O[C@H](COP(=O)([O-])OP(=O)([O-])OC[C@H]3O[C@@H](N4C=NC5=C4N=CN=C5N)[C@H](OP(=O)([O-])[O-])[C@@H]3O)[C@@H](O)[C@H]2O)C=CC1
EC numbers: 1.1.1.-

The same reaction in each source database:
- KEGG R11277 (nebramine:NADP+ 4'-oxidoreductase): 4'-Oxonebramine + NADPH + H+ <=> Nebramine + NADP+
